pyridoxal phosphate-6-azophenyl-2',4'-disulfonic acid
organism not stated, Comparative Toxicogenomics Database, MeSH C077792

Interactions in context:
- pyridoxal phosphate-6-azophenyl-2',4'-disulfonic acid binds to and results in decreased activity of P2RX7 protein (PMID 15258577, 21638035)
